Text mining of the figure suggests these Homo sapiens genes: SMURF1, MTOR, PCNA

Caption: Molecular mechanism of miR-194-5p in HPC involves the mTOR signaling pathway by targeting SMURF1. miR-194-5p inactivates mTOR signaling pathway to downregulate the proliferation-related genes, PCNA and Ki67, and to inhibit invasion-related factors MMP-2 and MMP-9, thereby inhibiting HPC cell proliferation, invasion and tumor growth. HPC, hypopharyngeal carcinoma; MCM2, minichromosome maintenance 2; miR, microRNA; mTOR, mammalian target of rapamycin; MMP, matrix metal-loproteinase; PCNA, proliferating cell nuclear antigen; SMURF1, Smad ubiquitin regulatory factor 1; TOPO II, topoisomerase II.
Paper: Upregulation of microRNA-194-5p inhibits hypopharyngeal carcinoma cell proliferation, migration and invasion by targeting SMURF1 via the mTOR signaling pathway. Shan Xu, et al. Int J Oncol. 2019 Apr;54(4):1245-1255. PMC6411369, F7
Pathway figure: Molecular mechanism of miR-194-5p in HPC involves the mTOR signaling pathway by targeting SMURF1
